MNXR120041: reaction in the MetaNetX namespace

Reaction: (3R,4R)-7,2,4,2'-tetrahydroxy-4',5'-methylenedioxyisoflav-3-ene (MNXM818483) = (+)-6a-hydroxymaackiain (MNXM97173) + H2O (WATER)
Mass and charge balanced.
Compounds:
- (3R,4R)-7,2,4,2'-tetrahydroxy-4',5'-methylenedioxyisoflav-3-ene (MNXM818483; metacycM:CPD-20039), C16H14O7, charge 0, SMILES OC1=CC2=C(C=C1)[C@@H](O)[C@@](O)(C1=C(O)C=C3OCOC3=C1)CO2
- (+)-6a-hydroxymaackiain (MNXM97173; chebi:43129), C16H12O6, charge 0, SMILES OC1=CC2=C(C=C1)[C@H]1OC3=C(C=C4OCOC4=C3)[C@@]1(O)CO2
- H2O (WATER; mnx:WATER), H2O, charge 0, SMILES [H]O[H]
EC numbers: 4.2.1

The same reaction in each source database:
- MetaCyc RXN-16377: (3R,4R)-7,2,4,2'-tetrahydroxy-4',5'-methylenedioxyisoflav-3-ene => (+)-6a-hydroxymaackiain + H2O
- ModelSEED rxn42411: (3R,4R)-7,2,4,2'-tetrahydroxy-4',5'-methylenedioxyisoflav-3-ene = H2O + (+)-6a-Hydroxymaackiain
